Pathway figure: High-Fat Diet Induces Low-Grade Cochlear Inflammation in CD-1 Mice
Paper: A High-Fat Diet Induces Low-Grade Cochlear Inflammation in CD-1 Mice. Jeffrey Chan, et al. Int J Mol Sci. 2022 May;23(9):5179. PMC9101486, F6
Text mining of the figure suggests these Homo sapiens genes: MYD88, TRAF6, TAB2, TAB3, TRAF2, IL6, VCAM1, ICAM1
Text mining of the figure suggests these Mus musculus genes: Myd88, Traf6, Tab2, Tab3, Traf2, Il6, Icam1

Caption: Canonical NF-κB signalling pathway. NF-κB pathway regulates inflammatory responses, apoptosis, and cell growth. Extracellular pro-inflammatory cytokines and bacterial metabolites (LPS) can activate the pathway through appropriate receptors (such as toll-like receptors, IL-1R, and TNFRSF1A) and by an accumulation of intracellular reactive oxygen species (ROS). These stress signals regulate the downstream IKK kinase complex. Activated IKKβ subunit phosphorylates IkB, which then is ubiquitinated and marked for degradation by proteases. This discharges NF-κB from the IkB-containing complex and uncovers the nuclear localisation signal (NLS). Then, NF-κB complex translocases to the nucleus, where it triggers the transcription of target genes that will produce pro-inflammatory cytokines and intracellular adhesion molecules [,,]. Intracellular adhesion molecule-1 (ICAM-1) and vascular cell adhesion molecule (VCAM1) facilitate the infiltration of leukocytes from the bloodstream into injured tissue during inflammation []. These adhesion molecules hold the leukocytes in close proximity to the endothelial cells to allow receptor/ligand interactions and facilitate leukocyte diapedesis between endothelial cells []. In the cochlea, ICAM-1 is expressed in the basal cells of the stria vascularis, type II and IV fibrocytes of the spiral ligament and endothelial cells of the spiral modiolar vein []. As a result, ICAM-1 has a critical role in regulating the cochlear immune response by facilitating the extravasation of peripheral leukocytes into the cochlea during inflammation: ECM, extracellular matrix; eNOS, endothelial nitric oxide synthase; ICM, intracellular matrix; IRAK, Interleukin-1 receptor-associated kinase; NO, nitric oxide; TRAF, TNF receptor-associated factor; TRADD (TNF-R1-associated death domain protein); TRIF, TIR-domain-containing adapter-inducing interferon-β.
